Relations of Homo sapiens CD300LG in Comparative Toxicogenomics Database, through Pathway Commons

CD300LG is affected by Resveratrol [PMID 23557933]; S-(1,2-dichlorovinyl)-L-cysteine [PMID 35811015]; aflatoxin B1 [PMID 30157460]; benzo[a]pyrene [PMID 27901495]; bis(2-ethylhexyl) phthalate [PMID 31163220]; lipopolysaccharide [PMID 35811015]; nickel atom [PMID 25583101]; paracetamol [PMID 22230336]; perfluorooctane-1-sulfonic acid [PMID 25812627]; perfluorooctanoic acid [PMID 25812627]; permethrin [PMID 37047231]; silicon dioxide [PMID 25895662].